A compound

Properties:
Formula: C7H14O6
Exact mass: 194.0790
Mol weight: 194.18

Reactions:
S-Adenosyl-L-methionine + myo-Inositol <=> S-Adenosyl-L-homocysteine + this compound (R01189, EC 2.1.1.39)

Pathways:
Inositol phosphate metabolism (map00562)

The compound described above: L-Bornesitol
KEGG compound C03660
Also called: (+)-Bornesitol; 3-O-Methyl-myo-inositol; 1D-3-O-Methyl-myo-inositol

Comment:
formerly called "1-O-Methyl-myo-inositol" on old nomenclature system of numbering

Cross-references:
PubChem: 6438
ChEBI: 28310
J-GLOBAL: J1.061.249G
